# The Tube-forming Protein in the Mycobacterial Envelop (TiME) Family (TC 1.B.167)

Transporter Classification Database family. Class 1: Channels/Pores; subclass 1.B: β-Barrel Porins. 6 transport systems.

1.B.167.1.1  The TiME tube protein in the outer membrane of M. smegmatis. It is of 198 aas in length. The 3.d structure is known (see family description).
  Example: Time of Mycobacterium (Mycolicibacterium) smegmatis
  Substrates: protein, nutrient

1.B.167.1.2  The TiME tube protein in the outer membrane of M. tuberculosis. It is of 214 aas in length (See family description for details).
  Example: TiME protein of Mycobacterium tuberculosis
  Substrates: protein, nutrient

1.B.167.1.3  PknH-like extracellular domain-containing protein of 209 aas and 1 N-terminal TMS.
  Example: PknH-like protein of Segniliparus rugosus

1.B.167.1.4  PknH-like extracellular domain-containing protein of 252 aas and 1 N-terminal TMS.
  Example: PknH-like protein of Segniliparus rugosus

1.B.167.1.5  Uncharacterized protein of 234 aas and 1 N-terminal TMS.
  Example: UP of Mycolicibacterium thermoresistibile

1.B.167.1.6  Uncharacterized protein of 203 aas and 1 N-terminal TMS.
  Example: UP of Mycolicibacterium paratuberculosis